Compound: Alatolide
KEGG compound C09290

[Properties]
* Formula: C19H26O6
* Exact mass: 350.1729
* Mol weight: 350.41

[Classification]
* Lipids > PR  Prenol lipids > PR01 Isoprenoids > PR0103 C15 isoprenoids (sesquiterpenes) > PR010309 Germacrane sesquiterpenoids
* Phytochemical compounds > Terpenoids > Sesquiterpenoids (C15) > Germacrenes

[Cross-references]
* CAS: 41929-10-6
* PubChem: 11481
* LIPIDMAPS: LMPR0103090013
* KNApSAcK: C00003208
* NIKKAJI: J17.008I
